# pyridoxal 4-dehydrogenase
EC 1.1.1.107
Class: Oxidoreductases > Acting on the CH-OH group of donors > With NAD+ or NADP+ as acceptor
Systematic name: pyridoxal:NAD+ 4-oxidoreductase
Also called: pyridoxal dehydrogenase

Reaction
- pyridoxal + NAD+ = 4-pyridoxolactone + NADH + H+

Reactions in KEGG
- Pyridoxal + NAD+ <=> 4-Pyridoxolactone + NADH + H+ (R01707)

Substrates
- pyridoxal; NAD+

Products
- 4-pyridoxolactone; NADH; H+

Pathways
- Vitamin B6 metabolism (map00750)
- Microbial metabolism in diverse environments (map01120)

Comment
- The enzyme acts on the hemiacetal form of the substrate.

Orthologs
- pyridoxal 4-dehydrogenase (pldh, K18609)

History
- EC 1.1.1.107 created 1972

References
- Burg RW and Snell EE. The bacterial oxidation of vitamin B6. VI. Pyridoxal dehydrogenase and 4-pyridoxolactonase. J Biol Chem 244:2585-9 (1969) PMID:4306030
